TLR4-mediated NFKB signaling pathway
Halo-Substituted Chalcones and Azachalcones Inhibited Lipopolysaccharited-Stimulated Pro-Inflammatory Responses through the TLR4-Mediated Pathway. Tzenge-Lien Shih, et al. Molecules. 2018 Mar;23(3):597. PMC6017711, Figure 6

TLR4-mediated NF-κB signaling pathway.
